Pathway figure: Multifaceted Role of AMPK in Viral Infections
Paper: Multifaceted Role of AMPK in Viral Infections. Maimoona Shahid Bhutta, et al. Cells. 2021 May;10(5):1118. PMC8148118, F3
Automatic matches of the figure's words to Homo sapiens gene names (unchecked): TSC2, TFEB, ULK1, HMGCR, PLD1, TBC1D1, HDAC4, TXNIP, PFKFB3, HDAC5, HDAC7, TG, FOXO1
Automatic matches of the figure's words to Mus musculus gene names (unchecked): Tsc2, Tfeb, Ulk1, Hmgcr, Pld1, Tbc1d1, Hdac4, Txnip, Pfkfb3, Hdac7, Tg, Foxo1

Caption: Summary of differentially expressed genes involved in the AMPK signaling pathway. Activation of AMPK occurs following phosphorylation of Thr172 (not shown) by LKB1, CaMKK, TAK1, and MLK3. Activated AMPK regulates glucose metabolism by increasing glucose uptake via translocation of GLUT4 by phosphorylating/inhibiting TBC1D1 and phosphorylating/activating PIKfyve, HDAC4, and PLD1. AMPK-mediated translocation of GLUT1 occurs following phosphorylation/inhibition of TXNIP. Glycolysis is stimulated via activation of PFKFB3, and glycogen storage is reduced by inhibition of GS. Inhibition of gluconeogenesis occurs following phosphorylation/inhibition of PDE4B, TORC2, HDAC4/5/6, and HNF4α. AMPK regulates lipid metabolism by phosphorylating/inhibiting HSL, HNF4α, and activating ATGL to increase lipolysis. An increase in β-oxidation occurs by phosphorylation of ACC2 and reducing fatty acid synthesis by phosphorylation of ACC1. AMPK decreases lipid and sterol synthesis by phosphorylating/inhibiting SREBP1, ChREBP, and HMGCR. AMPK inhibits protein synthesis by phosphorylating/inhibiting TIF-1α, mTORC1, and RAPTOR, and phosphorylating/activating eEF2K and TSC2, which inhibit mTORC1. Lastly, mitochondrial functions are regulated by activated AMPK by activating mitochondrial biosynthesis. AMPK phosphorylates/activates AKAP1, DRP1, PGC-1α, SIRT1, p53, and HDAC4. AMPK activates mitophagy and autophagy pathways by phosphorylating/activating ULK1, ACSS, Atg9, Beclin1, and FOXO3.
